Atropine sulfate (JP19/USP)
KEGG drug D02069
Also called: Ryjusea (TN)

Properties:
Formula: (C17H23NO3)2. H2SO4. H2O
Exact mass: 694.3135
Mol weight: 694.83

Efficacy:
Antispasmodic, Mydriatic, Muscarinic acetylcholine receptor antagonist

Pathways of the targets:
Calcium signaling pathway (hsa04020)
Neuroactive ligand-receptor interaction (hsa04080)
Cholinergic synapse (hsa04725)
Gastric acid secretion (hsa04971)

Class:
Neuropsychiatric agent
DG01491  Muscarinic cholinergic receptor antagonist

Products:
ATROPEN AUTO-INJECTOR (Meridian Medical Technologies LLC), ATROPINE SULFATE (Alcon Laboratories), ATROPINE SULFATE (Bausch & Lomb Incorporated), ATROPINE SULFATE (Fresenius Kabi USA), ATROPINE SULFATE (HF Acquisition Co LLC), ATROPINE SULFATE (Henry Schein), ATROPINE SULFATE (Henry Schein), ATROPINE SULFATE (Henry Schein), ATROPINE SULFATE (Hospira), ATROPINE SULFATE (Medical Purchasing Solutions), ATROPINE SULFATE (ProPharma Distribution), ATROPINE SULFATE (REMEDYREPACK), ISOPTO ATROPINE (Alcon Laboratories); ATROPINE (A-S Medication Solutions), ATROPINE (A-S Medication Solutions), ATROPINE (Amneal Pharmaceuticals NY LLC), ATROPINE (Apotex Corp.), ATROPINE (Redpharm Drug), ATROPINE SULFATE (A-S Medication Solutions), ATROPINE SULFATE (Accord Healthcare), ATROPINE SULFATE (Accord Healthcare), ATROPINE SULFATE (American Regent), ATROPINE SULFATE (Amneal Pharmaceuticals LLC), ATROPINE SULFATE (Bausch & Lomb Americas), ATROPINE SULFATE (Edenbridge Pharmaceuticals LLC.), ATROPINE SULFATE (HF Acquisition Co LLC), ATROPINE SULFATE (HF Acquisition Co LLC), ATROPINE SULFATE (HF Acquisition Co LLC), ATROPINE SULFATE (HF Acquisition Co LLC), ATROPINE SULFATE (Henry Schein), ATROPINE SULFATE (Henry Schein), ATROPINE SULFATE (Hikma Pharmaceuticals USA), ATROPINE SULFATE (Hikma Pharmaceuticals USA), ATROPINE SULFATE (International Medication Systems), ATROPINE SULFATE (Lifestar Pharma LLC), ATROPINE SULFATE (Medefil), ATROPINE SULFATE (Medical Purchasing Solutions), ATROPINE SULFATE (Medical Purchasing Solutions), ATROPINE SULFATE (Medical Purchasing Solutions), ATROPINE SULFATE (Medical Purchasing Solutions), ATROPINE SULFATE (Medical Purchasing Solutions), ATROPINE SULFATE (Medical Purchasing Solutions), ATROPINE SULFATE (Medical Purchasing Solutions), ATROPINE SULFATE (NorthStar RxLLC), ATROPINE SULFATE (ProPharma Distribution), ATROPINE SULFATE (ProPharma Distribution), ATROPINE SULFATE (ProPharma Distribution), ATROPINE SULFATE (ProPharma Distribution), ATROPINE SULFATE (REMEDYREPACK), ATROPINE SULFATE (REMEDYREPACK), ATROPINE SULFATE (Redpharm Drug), ATROPINE SULFATE (Somerset Therapeutics), ATROPINE SULFATE (Somerset Therapeutics), ATROPINE SULFATE (Somerset Therapeutics), ATROPINE SULFATE (Somerset Therapeutics)

Classification:
Anatomical Therapeutic Chemical (ATC) classification > A ALIMENTARY TRACT AND METABOLISM > A03 DRUGS FOR FUNCTIONAL GASTROINTESTINAL DISORDERS > A03B BELLADONNA AND DERIVATIVES, PLAIN > A03BA Belladonna alkaloids, tertiary amines > A03BA01 Atropine
Anatomical Therapeutic Chemical (ATC) classification > S SENSORY ORGANS > S01 OPHTHALMOLOGICALS > S01F MYDRIATICS AND CYCLOPLEGICS > S01FA Anticholinergics > S01FA01 Atropine
Therapeutic category of drugs in Japan > 1  Agents affecting nervous system and sensory organs > 12  Agents affecting peripheral nervous system > 124  Antispasmodics > 1242  Atropines
Therapeutic category of drugs in Japan > 1  Agents affecting nervous system and sensory organs > 13  Agents affecting sensory organs > 131  Ophthalmic agents > 1311  Mydriatic agents
Therapeutic category of drugs in Japan > 1  Agents affecting nervous system and sensory organs > 13  Agents affecting sensory organs > 131  Ophthalmic agents > 1318  Alkaloids
Therapeutic category of drugs in Japan > 1  Agents affecting nervous system and sensory organs > 13  Agents affecting sensory organs > 131  Ophthalmic agents > 1319  Others
Drug groups > Neuropsychiatric agent > DG01491  Muscarinic cholinergic receptor antagonist > DG00052  Atropine
Target-based classification of drugs > G Protein-coupled receptors > Rhodopsin family > Acetylcholine (muscarinic) > CHRM
Drugs listed in the Japanese Pharmacopoeia > Chemicals
New drug approvals in Europe [br08329.html] > European public assessment reports (EPAR) authorised medicine

Comment:
Tropane derivative
Therapeutic category: 1242 1311 1318 1319
ATC code: A03BA01 S01FA01
Chemical structure group: DG00052
Product (DG00052): D00113<US> D02069<JP/US>
Product (mixture): D00301<US> D02128<US> D09186<JP>

Cross-references:
CAS: 5908-99-6
PubChem: 7849131
LigandBox: D02069
